A KEGG ortholog group

## Diseases
Congenital cataracts, facial dysmorphism, and neuropathy (H01220)

## Functional classification
KEGG Orthology (KO) > Brite Hierarchies > Protein families: metabolism > Protein phosphatases and associated proteins
KEGG Orthology (KO) > Brite Hierarchies > Protein families: genetic information processing > Transcription machinery
Enzymes > 3. Hydrolases > 3.1  Acting on ester bonds > 3.1.3  Phosphoric-monoester hydrolases > 3.1.3.16  protein-serine/threonine phosphatase
Protein phosphatases and associated proteins > HAD phosphatases > Fcp/Scp phosphatases
Transcription machinery > Eukaryotic type > RNA polymerase II system > Other transcription-related factors > Others

The ortholog described above: RNA polymerase II subunit A C-terminal domain phosphatase
KEGG ortholog K15732
Symbol: CTDP1, FCP1
EC: 3.1.3.16

## Genes in model organisms
Homo sapiens (human): CTDP1
Mus musculus (house mouse): Ctdp1
Drosophila melanogaster (fruit fly): Fcp1
Caenorhabditis elegans (nematode): fcp-1
Saccharomyces cerevisiae (budding yeast): FCP1
Rattus norvegicus (rat): Ctdp1
Danio rerio (zebrafish): ctdp1
Schizosaccharomyces pombe (fission yeast): fcp1

## Cross-references
COG: COG5190
GO: 0008420

## References
Kamenski T et al. Structure and mechanism of RNA polymerase II CTD phosphatases. Mol Cell 15:399-407 (2004) doi:10.1016/j.molcel.2004.06.035
Visconti R et al. Fcp1-dependent dephosphorylation is required for M-phase-promoting factor inactivation at mitosis exit. Nat Commun 3:894 (2012) doi:10.1038/ncomms1886
